Curated chemical-gene interactions, Comparative Toxicogenomics Database
Organism: Rattus norvegicus

Interactions in context:
- the compound inhibits the reaction [BDNF protein results in decreased susceptibility to 3-nitropropionic acid] (PMID 19428112)
- the compound inhibits the reaction [EDN1 protein results in decreased secretion of Norepinephrine] (PMID 12184995)
- the compound promotes the reaction [EDN1 protein results in increased phosphorylation of MAPK1 protein] (PMID 16389725)
- the compound promotes the reaction [EDN1 protein results in increased phosphorylation of MAPK3 protein] (PMID 16389725)
- the compound inhibits the reaction [EDN3 protein results in decreased secretion of Norepinephrine] (PMID 12184995)
- the compound inhibits the reaction [manganese chloride results in increased secretion of GNRH1 protein] (PMID 17110411, 17290048)
- the compound inhibits the reaction [8-Bromo Cyclic Adenosine Monophosphate inhibits the reaction [Glucose results in increased secretion of SPP1 protein]] (PMID 20453393)
- the compound inhibits the reaction [8-bromocyclic GMP inhibits the reaction [Glucose results in increased secretion of SPP1 protein]] (PMID 20453393)
- the compound inhibits the reaction [Dipyridamole inhibits the reaction [Glucose results in increased secretion of SPP1 protein]] (PMID 20453393)
- the compound inhibits the reaction [4-((3,4-(methylenedioxy)benzyl)amino)-6-methoxyquinazoline analog inhibits the reaction [1-oleoyl-2-acetylglycerol results in increased activity of TRPC6 protein]] (PMID 20177073)
- the compound inhibits the reaction [4-((3,4-(methylenedioxy)benzyl)amino)-6-methoxyquinazoline analog results in increased phosphorylation of TRPC6 protein] (PMID 20177073)
- the compound inhibits the reaction [Dipyridamole inhibits the reaction [Glucose results in decreased expression of TXN1 protein]] (PMID 20453393)

Effects on cell and tissue processes:
- the compound inhibits the reaction [[FK 409 results in increased abundance of Nitric Oxide] which results in increased apoptotic process], in Aorta, Endothelial Cells, Cells, Cultured (PMID 9888876)
- the compound inhibits the reaction [NPPA protein results in increased apoptotic process], in Aorta, Endothelial Cells, Cells, Cultured (PMID 9888876)
- the compound inhibits the reaction [Mevinphos affects nervous system process involved in regulation of systemic arterial blood pressure], in Cardiovascular System (PMID 15617736)
- the compound inhibits the reaction [Crotalid Venoms affects regulation of muscle contraction], in Heart Atria (PMID 33238178)

Compound: KT 5823 (MeSH C073601)
